SynGO synapse annotation of Adrb2
Organism: Rattus norvegicus
Type: Gene Ontology causal activity model
Rationale: Beta2 Adrenergic receptor immunoprecipitates together with the L-type calcium channel Cav1.2 (Fig. 1a). Immunolabelling of rat hippocampal sections indicates co-localization with Cav1.2 at synapses using an antibody directed against the Beta2 Adrenergic receptor (Santa Cruz Biotechnology, H-20) (Fig.3).. Experimental description: Fig. legends: Crude rat forebrain membranes were extracted ... Rat hippocampal sections were stained with antibodies...
Gene products: Adrb2

Annotated activities:
1. activity of Adrb2 [confocal microscopy, direct assay, immunodetection assay: PMID 11441182]
   occurs in: postsynaptic membrane (part of hippocampal formation) [PMID 11441182]

2. activity of Adrb2 [confocal microscopy, direct assay, immunodetection assay: PMID 11441182]
   occurs in: postsynaptic membrane (part of Schaffer collateral - CA1 synapse) [PMID 11441182]